One subsystem of iEC1344_C, a genome-scale metabolic model of Escherichia coli C: 9 reactions and 10 genes.
The model file names no subsystems; reactions are grouped by the subsystem or pathway that their identifiers have in BiGG, VMH, KEGG or MetaCyc, so a group may be only a fragment of its pathway.

reaction | equation | compartment | EC | gene rule | PMID
Glycolaldehyde dehydrogenase | Glycolaldehyde + H2O + Nicotinamide adenine dinucleotide => Glycolate + 2 H+ + Nicotinamide adenine dinucleotide - reduced | cytosol | 1.2.1.21 | AldA [locus_4267] | -
Aminomethyltransferase | 5-Formyltetrahydrofolate + H+ => H2O + 5,10-Methenyltetrahydrofolate | cytosol | 2.1.2.10 | Fau [locus_1796] | -
Methenyltetrahydrofolate cyclohydrolase | H2O + 5,10-Methenyltetrahydrofolate <=> 10-Formyltetrahydrofolate + H+ | cytosol | 3.5.4.9, 1.5.1.15 | FolD [locus_3426] | -
Formyltetrahydrofolate deformylase | 10-Formyltetrahydrofolate + H2O => Formate + H+ + 5,6,7,8-Tetrahydrofolate | cytosol | 3.5.1.10 | PurU [locus_3543] | -
Formate-tetrahydrofolate ligase | ATP + Formate + 5,6,7,8-Tetrahydrofolate => 10-Formyltetrahydrofolate + ADP + Phosphate | cytosol | 6.3.4.3 | - | -
Glycine Cleavage System | Glycine + Nicotinamide adenine dinucleotide + 5,6,7,8-Tetrahydrofolate => CO2 + 5,10-Methylenetetrahydrofolate + Nicotinamide adenine dinucleotide - reduced + Ammonium | cytosol | 1.4.4.2, 1.8.1.4, 2.1.2.10 | GcvH [locus_1803] and GcvP [locus_1804] and GcvT [locus_1802] and Lpd [locus_670] | -
Methylenetetrahydrofolate dehydrogenase (NADP) | 5,10-Methylenetetrahydrofolate + Nicotinamide adenine dinucleotide phosphate <=> 5,10-Methenyltetrahydrofolate + Nicotinamide adenine dinucleotide phosphate - reduced | cytosol | 1.5.1.5 | FolD [locus_3426] | -
Tetrahydrofolate aminomethyltransferase | H2O + 5,10-Methenyltetrahydrofolate => 5-Formyltetrahydrofolate + H+ | cytosol | 2.1.2.10 | GlyA [locus_3293] | -
5,10-methylenetetrahydrofolate reductase (NADH) | 2 H+ + 5,10-Methylenetetrahydrofolate + Nicotinamide adenine dinucleotide - reduced => 5-Methyltetrahydrofolate + Nicotinamide adenine dinucleotide | cytosol | 1.5.1.20 | MetF [locus_2076] | -

Genes: Fau, PurU, AldA, GcvH, GcvP, GcvT, Lpd, FolD, MetF, GlyA

Subsystem: Folate Metabolism